Eps8 (MGI:MGI:104684)
GO-CAM causal activity model. Organism: Mus musculus.

Annotated activities:
- Eps8 acts causally upstream of or within actin cytoskeleton organization [PMID 17018287]
- Eps8 acts causally upstream of or within cellular response to leukemia inhibitory factor [PMID 20439489]
- Eps8 acts causally upstream of or within adult locomotory behavior [PMID 17018287]
- Eps8 acts causally upstream of or within behavioral response to ethanol [PMID 17018287]
- Eps8 acts causally upstream of or within actin filament bundle assembly [PMID 19208628]
- Eps8 has protein binding; input Baiap2 [PMID 19208628]
- Eps8 has protein binding [PMID 24076653]
- Eps8 has protein binding; input Grin1 [PMID 17018287]
- Eps8 has protein binding; input Grin2c [PMID 17018287]
Other statements:
- Eps8 (located in postsynaptic density (part of cerebellum; part of cerebellar granule cell)) [PMID 17018287]
- Eps8 (located in synapse (part of cerebellum)) [PMID 17018287]
- Eps8 (part of NMDA selective glutamate receptor complex) [PMID 17018287]